Opa3 (MGI:MGI:2686271)
GO-CAM causal activity model. Organism: Mus musculus.

Annotated activities:
- Opa3 acts causally upstream of or within regulation of growth [PMID 18222992]
- Opa3 acts causally upstream of or within mitochondrion organization (occurs in retina) [PMID 21613372]
- Opa3 acts causally upstream of or within neuromuscular process [PMID 18222992]
- Opa3 has no recorded molecular function [GO_REF:0000015]
- Opa3 acts causally upstream of or within regulation of lipid metabolic process [PMID 22869679]
Other statements:
- Opa3 (located in mitochondrion (part of fibroblast)) [PMID 21613372]
- Opa3 (located in mitochondrion) [PMID 18614015]